Caption: Geographical representation of the perceived foot-and-mouth disease (FMD) control zone in Punjab province bordered by the Sutlej River, Sindh province, and India. The zone encompasses the entirety of Bahawalpur Division, with the Sutlej River forming the Northern barrier of the zone between the zone and the rest of Punjab province.
Paper: Economic Considerations for Advancement Through the Progressive Control Pathway: Cost–Benefit Analysis of an FMD Disease-Free Zone in Punjab Province, Pakistan. Nicholas A. Lyons, et al. Front Vet Sci. 2021;8:703473. PMC8416473, F1
Pathway figure: Economic Considerations for Advancement Through the Progressive Control Pathway: Cost–Benefit Analysis of an FMD Disease-Free Zone in Punjab Province, Pakistan
